MNXR198768: 3,4-dihydroxyphenylacetate:oxygen 2,3-oxidoreductase (decyclizing)

Reaction: 2-Hydroxy-5-carboxymethylmuconate semialdehyde = H(+) + 3,4-dihydroxyphenylacetate + O2
Mass and charge balanced.
Compounds:
- 2-Hydroxy-5-carboxymethylmuconate semialdehyde (MNXM1364427; keggC:C04642), C8H8O6, charge 0, SMILES O=C/C(=C\C=C(\O)C(=O)O)CC(=O)O
- H(+) (MNXM1; mnx:PROTON), H, charge 1, SMILES [H+]
- 3,4-dihydroxyphenylacetate (MNXM645; chebi:17612), C8H7O4, charge -1, SMILES O=C([O-])CC1=CC=C(O)C(O)=C1
- O2 (MNXM735438; chebi:15379), O2, charge 0, SMILES O=O
EC numbers: 1.13.11.15 (3,4-dihydroxyphenylacetate 2,3-dioxygenase)

The same reaction in each source database:
- KEGG R03303 (3,4-dihydroxyphenylacetate:oxygen 2,3-oxidoreductase (decyclizing)): 3,4-Dihydroxyphenylacetate + Oxygen <=> 2-Hydroxy-5-carboxymethylmuconate semialdehyde
- MetaCyc 1.13.11.15-RXN: dioxygen + (3,4-dihydroxyphenyl)acetate => H+ + 2-hydroxy-5-carboxymethylmuconate semialdehyde
